MNXR112504: R09052

Reaction: 1-piperideine = piperidine
Not balanced or not checked.
Compounds:
- 1-piperideine (MNXM1438; chebi:144897), C5H10N, charge 1, SMILES C1=[NH+]CCCC1
- piperidine (MNXM4085; chebi:589779), C5H12N, charge 1, SMILES C1CC[NH2+]CC1

The same reaction in each source database:
- KEGG R09052: Piperideine <=> Piperidine
- ModelSEED rxn15922 (R09052): 2 H+ + Piperideine = Piperidine
